IST1: innate immunity interactions
Curated in InnateDB. Organism: Homo sapiens.

- APEH interacts with IST1 (physical association). two hybrid, PMID 25416956